Kdo transfer to lipid IVA (P. gingivalis)

Organisms with evidence: not recorded in this copy
Source: MetaCyc

Identifier: PWY-8246
Pathway class: Kdo Transfer to Lipid IVA
Linked pathways: lipid IVA (E. coli) -> lipid IVA biosynthesis (E. coli); CMP-3-deoxy-β-D-manno-octulosonate -> CMP-3-deoxy-D-manno-octulosonate biosynthesis; lipid A disaccharide (E. coli) -> lipid IVA biosynthesis (E. coli); lipid IVA (P. gingivalis) -> lipid IVA biosynthesis (P. gingivalis)
Expected taxonomic range: Bacteroidales
Key reactions: (3R)-3-hydroxyhexadecanoyl-[acp]--UDP-N-acetylglucosamine O-acyltransferase; UDP-3-O-(3-hydroxyacyl)glucosamine N-acyltransferase

Reaction steps:
1. CMP-3-deoxy-β-D-manno-octulosonate + lipid IVA (P. gingivalis) => α-Kdo-(2→6)-lipid IVA (P. gingivalis) + CMP + H+ (EC 2.4.99.12; RXN-22248)
   enzyme: 3-deoxy-D-manno-octulosonic acid transferase, gene not recorded
2. CMP-3-deoxy-β-D-manno-octulosonate + α-Kdo-(2→6)-lipid IVA (P. gingivalis) => α-Kdo-(2->4)-α-Kdo-(2->6)-lipid IVA (P. gingivalis) + CMP + H+ (EC 2.4.99.13; RXN-22249)
   enzyme: (Kdo)-lipid IVA 3-deoxy-D-manno-octulosonic acid transferase, gene not recorded
